Text mining of the figure suggests these Homo sapiens genes: G6PD, PGLS, RGN

Caption: Analysis of the pentose phosphate metabolic pathway. Circles represent metabolites, gray circles represent non-DEMs, green circles represent DEMs, which are highlighted in the dashed rectangular box for emphasis. Arrows indicate the direction of reaction, and the genes encoding the enzymes catalyzing the reaction are displayed at the corresponding positions. The dashed arrows indicate connections to other related metabolic pathways. The heatmap represents the expression level of genes or metabolites
Paper: Combined Transcriptome and Metabolome Analysis Reveals That Carbon Catabolite Repression Governs Growth and Pathogenicity in Verticillium dahliae. Yuan Wang, et al. Int J Mol Sci. 2024 Nov;25(21). PMC11546859, F12
Pathway figure: Analysis of the pentose phosphate metabolic pathway
